EC 1.13.11.51: 9-cis-epoxycarotenoid dioxygenase

Other names: NCED; nine-cis-epoxycarotenoid dioxygenase; VP14
Class: Oxidoreductases (EC 1.-.-.-) > Acting on single donors with incorporation of molecular oxygen (oxygenases). The oxygen incorporated need not be derived from O2 (EC 1.13.-.-) > With incorporation of two atoms of oxygen (EC 1.13.11.-)
Reaction catalysed:
- a 9-cis-epoxycarotenoid + O2 = a 12'-apo-carotenal + 2-cis,4-trans-xanthoxin
- 9-cis-violaxanthin + O2 = (3S,5R,6S)-5,6-epoxy-3-hydroxy-5,6-dihydro-12'-apo-beta-caroten-12'-al + 2-cis,4-trans-xanthoxin
- 9'-cis-neoxanthin + O2 = (3S,5R,6R)-3,5-dihydroxy-6,7-didehydro-5,6-dihydro-12'-apo-beta-caroten-12'-al + 2-cis,4-trans-xanthoxin
Rhea reactions: 9-cis-violaxanthin + O2 = (3S,5R,6S)-5,6-epoxy-3-hydroxy-5,6-dihydro-12'-apo-beta-caroten-12'-al + 2-cis,4-trans-xanthoxin (RHEA:16541); 9'-cis-neoxanthin + O2 = (3S,5R,6R)-3,5-dihydroxy-6,7-didehydro-5,6-dihydro-12'-apo-beta-caroten-12'-al + 2-cis,4-trans-xanthoxin (RHEA:19677); a 9-cis-epoxycarotenoid + O2 = a 12'-apo-carotenal + 2-cis,4-trans-xanthoxin (RHEA:23328)
Comments:
- Acts on 9-cis-violaxanthin and 9'-cis-neoxanthin but not on the all-trans isomers.
- In vitro, it will cleave 9-cis-zeaxanthin.
- Catalyzes the first step of abscisic-acid biosynthesis from carotenoids in chloroplasts, in response to water stress.
- The other enzymes involved in the abscisic-acid biosynthesis pathway are EC 1.1.1.288, EC 1.2.3.14 and EC 1.14.13.93.
Cofactors recorded on its proteins: Fe(2+) (15)
Pathways recorded on its proteins:
- Plant hormone biosynthesis; abscisate biosynthesis (3)

Swiss-Prot proteins (15 in 6 organisms):
- Arabidopsis thaliana (Mouse-ear cress): NCED2 (O49505), NCED3 (Q9LRR7), NCED5 (Q9C6Z1), NCED6 (Q9LRM7), NCED9 (Q9M9F5)
- Oncidium hybrid cultivar (Orchid): NCED (C3VEQ3)
- Oryza sativa subsp. japonica (Rice): NCED1 (Q6YVJ0), NCED2 (Q5MBR6), NCED3 (Q5MBR5), NCED4 (Q69NX5), NCED5 (Q5MBR3)
- Phaseolus vulgaris (Kidney bean) (French bean): NCED1 (Q9M6E8)
- Solanum lycopersicum (Tomato) (Lycopersicon esculentum): NCED1 (O24023), NCED2 (K4CJJ1)
- Zea mays (Maize): VP14 (O24592)
